Organism: Escherichia coli K-12 MG1655
Source: ECMDB

Proteins:
Aromatic-amino-acid aminotransferase (tyrB, b4054, P04693); Aspartate aminotransferase (aspC, b0928, P00509); Primary amine oxidase (tynA, b1386, P46883)

Metabolites:
Aldehyde; Ammonia; Aromatic amino acid; Aromatic oxo acid; Hydrogen peroxide; L-Aspartic acid; L-Glutamate; Oxalacetic acid; Oxygen; Water; alpha-Ketoglutarate

Pathway: Isoquinoline alkaloid biosynthesis (ec00950)